VAPB (VAMP (vesicle-associated membrane protein)-associated protein B and C)
Signalling relations curated in SPIKE. Organism: Homo sapiens.

- Interacts with: MTNR1A (Y2H) [PMID 17145710]; VAMP2 (IP) [PMID 16189514]; VAMP1 (IP) [PMID 16189514]